Transport systems of one family in the Transporter Classification Database (β-Barrel Porins).

The OmpL1 porinSpirochetes (Leptospira species)OmpL1 of Leptospira kirschneri
  Substrates: molecule
  Protein: Q48546 - OmpL1 - Leptospira kirschneri - 1 TMS - Membrane / Multi-pass membrane protein
  PMIDs: 8320237

OmpL1
  Example: OmopL1 of Leptonema illini [Spirochaetes]
  Substrates: molecule
  Protein: H2CJW4 - Outer membrane protein - Leptonema illini DSM 21528 - 1 TMS

δ-proteobacterial OmpL1 homologue
  Example: Homologue of OmpL1 in Haliangium ochraceum (D0LRV8) [δ-Proteobacteria]
  Substrates: molecule
  Protein: D0LRV8 - Putative uncharacterized protein - Haliangium ochraceum (strain DSM 14365 / JCM 11303 / SMP-2) - 1 TMS

Name of this entry: The Leptospira Porin OmpL1 (LP-OmpL1) Family (TC 1.B.37).